Automatic matches of the figure's words to Homo sapiens gene names (unchecked): TRADD, TRAF2, SMS, TAB1, TAB2, FADD, SHARPIN, RELA, RELB, XIAP, IL6

Caption: Mechanisms of action of Smac mimetics.Notes: IAPs are important regulators of NF-κB-activating signaling pathways. Upon TNFα stimulation, cIAPs and RIP1 are recruited to TNFR1 via the adaptors TRADD and TRAF2. cIAPs trigger self-ubiquitination and ubiquitination of RIP1. These ubiquitin chains serve as a scaffold for the recruitment of IKK, TAK, and LUBAC. Once activated, IKK complex triggers phosphorylation of IκBα, which is then degraded by the UPS and releases NF-κB dimer, which promotes the transcription of target genes. In the noncanonical pathway of NF-κB activation, cIAPs promote the degradative ubiquitination of NIK and associated TRAF proteins and prevent the activation the IKK complex required for transcription factor activation. On the other hand, cIAPs and XIAP prevent the assembly of RIP1-containing initiator caspase-activating complexes, named complex-II and Ripoptosome; and XIAP inhibits, through a direct interaction via BIR2 and BIR3, the activity of caspase-3, -7, and -9. SMs bind to the BIR domains of cIAPs and stimulate their E3-ubiquitine ligase activity. This results first, in the ubiquitination of RIP1, leading to the canonical NF-κB activation, and second, in the rapid autoubiquitination and subsequent proteasome-mediated degradation of cIAPs. Depletion of cIAPs releases NIK, resulting in the noncanonical activation of NF-κB, and NF-κB target gene expression, including TNFα, MCP-1, and IL-6. TNFα engages TNFR1 via an autocrine pathway. In the absence of cIAP1, stimulation of TNFR1 triggers the assembly of the secondary RIP1-containing cytoplasmic complex (complex II), leading to cell death. SM-mediated IAP depletion can also favor the formation of the Ripoptosome, leading to cell death.Abbreviations: BIR, baculoviral IAP repeat; cIAP, cellular IAP; IκBα, nuclear factor of kappa light polypeptide gene enhancer in B-cells inhibitor, alpha; IAPs, inhibitors of apoptosis; IL, interleukin; IKK, IκB kinase complex; LUBAC, linear ubiquitin chain assembly complex; MCP-1, monocyte chemoattractant protein; NF-κB, nuclear factor kappa-light-chain-enhancer of activated B cells; NIK, NF-κB-inducing kinase; RIP1, receptor interacting protein 1; SM, Smac mimetic; Smac, second mitochondria-derived activator of caspases; TAK, TGFβ-activated kinase; TGFβ, transforming growth factor beta; TNF, tumor necrosis factor; TNFR1, tumor necrosis factor receptor 1; TRADD, TNFR1-associated death domain; TRAF, TNFR associated factor; UBA, ubiquitin proteasome system; XIAP, X-chromosome linked IAP; TAB, TAK1-binding partners; HOIL, heme-oxidized IRP2 ligase-1; HOIP, HOIL-1L-interaction protein; NEMO, nuclear factor-κB (NF-κB) essential modulator; UPS, ubiquitin-proteasome system.
Paper: IAP proteins as targets for drug development in oncology. Laurence Dubrez, et al. Onco Targets Ther. 2013;6:1285-1304. PMC3787928, Figure 2
Pathway figure: Action of Smac mimetics.Notes: IAPs are important regulators of NFKB-activating signaling pathways
